suberin monomers biosynthesis (part 1 of 2)

Organisms with evidence: Arabidopsis thaliana, Solanum tuberosum
Source: PlantCyc 17.0

Reaction steps (part 1 of 2):
1. L-phenylalanine => trans-cinnamate + ammonium (EC 4.3.1.25, 4.3.1.24; PHENYLALANINE-AMMONIA-LYASE-RXN)
   enzyme: phenylalanine ammonia lyase [Arabidopsis thaliana], encoded by PAL1 (AT2G37040); evidence: PMID 7888622
2. trans-cinnamate + dioxygen + a reduced [NADPH-hemoprotein reductase] => 4-coumarate + H2O + an oxidized [NADPH-hemoprotein reductase] (EC 1.14.14.91; TRANS-CINNAMATE-4-MONOOXYGENASE-RXN)
   enzyme: cinnamate 4-hydroxylase [Arabidopsis thaliana], encoded by ATC4H (AT2G30490); located in endoplasmic reticulum; evidence: PMID 9085571. Note: The cDNA encoding cinnamate-4-hydroxylase (C4H - CYP73A5) was isolated from Arabidopsis thaliana and recombinantly expressed in insect cells, and its function demonstrated. The enzyme is encoded by a single-copy gene and appears to be coordinatedly expressed with other genes coding for enzymes such as phenylalanin-ammonium-lyase (PAL) and cinnamoyl-ligases (4CL).
3. 4-coumarate + a reduced [NADPH-hemoprotein reductase] + dioxygen => trans-caffeate + H2O + an oxidized [NADPH-hemoprotein reductase] (EC 1.14.14.96; RXN-1103)
   enzyme: coumarate 3-hydroxylase [Arabidopsis thaliana], encoded by REF8 (AT2G40890); located in endoplasmic reticulum; evidence: PMID 11967091, 11967092, 11429408. Note: The enzyme activity towards substrate 4-coumarate is low. However, it very actively converts the shikimate and quinate esters of 4-coumarate.
4. S-adenosyl-L-methionine + trans-caffeate => H+ + ferulate + S-adenosyl-L-homocysteine (EC 2.1.1.68; RXN-1104)
   enzyme: caffeate 3-O-methyltransferase [Mesembryanthemum crystallinum], encoded by G-27147; activated by Co2+, Mg2+, Ca2+, Zn2+; inhibited by Cu2+; evidence: PMID 12941960, 18342334. Note: The cDNA encoding for a cation (Mg2+) dependent phenylpropanoid and flavonoid O-methyltransferase (PFOMT) was identified by screening a cDNA library generated from irradiated leaves of Mesembryanthemum crystallinum using the caffeoyl-CoA OMT (CCoAOMT) from Stellaria longipes as probe. The gene was recombinant expressed in E. coli, partially purified and catalytic properties of the enzyme determined. Both partially purified native PFOMT and partially purified heterologous PFOMT were functional characterized and confirmed the promiscuous nature of the enzyme(s) with regard to substrate specificity which distinguishes PFOMT from the other members of the more substrate specific class I OMT's. It could be demonstrated that the recombinant PFOMT catalyzed single as well as dual O-methylation(s) with alternating regio-specificity in dependence on the substrates. However, PFOMT catalyzed O-methylation was restricted to the meta-position of aromatic vicinal dihydroxy groups. PFOMT catalyzed the single O-methylation of the flavonoid quercetin to yield isorhamnetin as well as the phenylpropanoids trans-caffeate, 1-O-caffeoyl-β-D-glucose and caffeoyl-CoA to form ferulate, 1-O-feruloyl-β-D-glucose and feruloyl-CoA, respectively. Especially the O-methylation of 1-O-caffeoyl-β-D-glucose is very unique and had not yet been reported. Furthermore, PFOMT catalyzed dual sequential O-methylations of the flavonoids quercetagetin, myricetin and gossypetin generating quercetagetin 3',6-dimethyl ether, syringetin and gossypetin 3',8-dimethyl ether via corresponding monomethylated intermediates which is also a unique feature of the PFOMT compared to other class I OMT's. The PFOMT has been suggested to form a subclade within the class I OMT's based on its broad substrate acceptance and phylogenetic analysis. Using site-directed mutagenesis, in silico docking experiments and crystalized PFOMT the reason behind the broad substrate range catalyzed by the dimeric PFOMT was found to lay in the structure of the N-terminus and a variable loop near the C-terminus. Only small changes in these two regions transformed the broad substrate specificity of the PFOMT into the narrow substrate specificity of a CCoAOMT.
   enzyme: caffeate O-methyltransferase [Fragaria x ananassa], encoded by G-10750; evidence: PMID 12083877, 12220266, 9684364, 16798852, 22474217. Note: A study of the metabolism of furaneol in detached ripening strawberry fruits demonstrated the incorporation of radioactively-labeled S-adenosyl-L-methionine (SAM) and furaneol into methoxyfuraneol, suggesting the activity of a methyltransferase enzyme [PMID 11368615]. An enzyme responsible for the activity was partially purified from Fragaria x ananassa. A native molecular mass of 80 kDa was determined by gel permeation chromatography, compatible with a homodimer consisting of two 40 kDa subunits, which is typical for plant O-methyltransferases. The enzyme did not require any cofactors. However, the partially-purified enzyme had a rather high Km for furaneol, of 5mM. In a subsequent study a cDNA clone encoding the enzyme was isolated from a cDNA library prepared from Fragaria x ananassa fruits at the pink-ripening stage. Northern analysis showed that the transcript accumulates only in ripening fruits and is absent in root, leaf, petiole and flower. Upon sequencing, it was found that the gene has been sequenced before in a study of ripening-related genes in strawberry. The protein was expressed in Escherichia coli as a GST-fusion protein and shown to function in the catalytic methylation of furaneol (enol form) (HDMF) to mesifurane (enol form) (DMMF), with a much lower Km of 450 μM that that observed for the partially-purified enzyme. It is assumed that the enzyme acts only on the enolic form of furaneol. Using the cauliflower mosaic virus to up- and down-regulate the enzyme, it was found that FaOMT is the sole enzyme involved in the methylation of HDMF, as the reduction of FaOMT mRNA lead to a near total absence of mesofurane production. In addition, the enzyme appears to participate in the formation of ferulate in the fruit. Further proof for the functional role of the enzyme in mesifurane biosynthesis was a strong correlation between expression of the gene and mesifurane content.
   enzyme: caffeate 3-O-methyltransferase [Populus trichocarpa], encoded by COMT1 (JGI-834247); evidence: PMID 18926792. Note: PtCOMT1 is a member of a family of S-adenosyl-L-methionine (AdoMet)-dependent enzymes known as caffeate/5-hydroxyferulate 3/5-O-methyltransferases. Recombinant PtCOMT1 catalyzed the production of ferulate from trans-caffeate in vitro and LC-MS analysis of the resulting products indicated that this 3-O-methylated product (ferulate) was predominant and that neither caffeic nor ferulic acid had been subjected to 4-O-methylation. In addition, although the protein sequence of PtCOMT1 has ~85% amino acid similarity with a (iso)eugenol 4-O-methyltransferase (IEMT) from Clarkia breweri, it has different in vitro substrate preferences and shows no activity with isoeugenol. It is important to note that at least one enzyme from this COMT family that showed significant activity on caffeate and 5-hydroxyferulate in vitro showed different substrate preferences in planta [PMID 10480380, 10692459]. There is a second close homolog of this enzyme in Populus trichocarpa, PtCOMT2, that shares the same substrate preferences.
   enzyme: trans-caffeate O-methyltransferase [Arabidopsis thaliana], encoded by AT4G26220; evidence: PMID 23416302, 23644174. Note: The CCoAOMT7 (AT4G26220) gene of Arabidopsis thaliana col belongs to a group of Mg2+-dependent low molecular weight (23–27 kDa) methyltransferases with a preference for caffeoyl coenzyme A esters known as CCoAOMTs. The gene was cloned and functionally expressed in Escherichia coli, and the recombinant protein was purified to homogeneity. The purified protein was able to methylate trans-caffeoyl-CoA as expected, but was much more active with luteolin (3-fold) and quercetin (2-fold). The enzyme was also active with the flavanone (2S)-eriodictyol (at half the activity with trans-caffeoyl-CoA). Rather unusally, the enzyme could methylate this substrate at either the 3' or 4' positions,forming homoeriodictyol and (2S)-hesperetin, respectively. The was used as part of an engineered pathway for the production of scopoletin. The recombinant E. coli strain was able to produce 6.6 mg/L scopoletin in 60 h when 1 mM trans-caffeate was fed, indicating that the enzyme is functional in vivo and can utilize the Escherichia coli endogenous S-adenosyl-L-methionine as the methyl donor.
   enzyme: caffeate o-methyltransferase [Arabidopsis thaliana], encoded by OMT1 (AT5G54160); evidence: PMID 10700397, 12777055. Note: This enzyme has been shown to act as a 3'-O-methyltransferase on a variety of substrates, based both on in vitro assays and mutant phenotypes. The substrates characterized to date are quercetin [PMID 10700397, 12777055], myricetin, and caffeic acid, 5-OH-ferulic acid, 5-OH-coniferaldehyde, and 5-OH-coniferyl alcohol. Another papers identifies the enzyme as a flavonol 3'-methyltransferase.
   enzyme: caffeate O-methyltransferase [Arabidopsis thaliana], encoded by OMT1 (AT5G54160); evidence: PMID 10700397, 12777055. Note: This enzyme has been shown to act as a 3'-O-methyltransferase on a variety of substrates, based both on in vitro assays and mutant phenotypes. The substrates characterized to date are quercetin [PMID 10700397, 12777055], myricetin, and caffeic acid, 5-OH-ferulic acid, 5-OH-coniferaldehyde, and 5-OH-coniferyl alcohol. Another papers identifies the enzyme as a flavonol 3'-methyltransferase.
   enzyme: caffeate 3-O-methyltransferase [Populus trichocarpa], encoded by COMT2 (JGI-824484); evidence: PMID 18926792. Note: PtCOMT2 is a member of a family of S-adenosyl-L-methionine (AdoMet)-dependent enzymes known as caffeate/5-hydroxyferulate 3/5-O-methyltransferases. Recombinant PtCOMT2 catalyzed the production of ferulate from trans-caffeate in vitro and LC-MS analysis of the resulting products indicated that this 3-O-methylated product (ferulate) was predominant and that neither caffeic nor ferulic acid had been subjected to 4-O-methylation. In addition, although the protein sequence of PtCOMT2 has ~83% amino acid similarity with a (iso)eugenol 4-O-methyltransferase (IEMT) from Clarkia breweri, it has different in vitro substrate preferences and shows no activity with isoeugenol. It is important to note that at least one enzyme from this COMT family that showed significant activity on caffeate and 5-hydroxyferulate in vitro showed different substrate preferences in planta [PMID 10480380, 10692459]. There is a second close homolog of this enzyme in Populus trichocarpa, PtCOMT1, that shares the same substrate preferences.
5. ferulate + ATP + coenzyme A => feruloyl-CoA + AMP + pyrophosphate (EC 6.2.1.34; 6.2.1.34-RXN)
   enzyme: ferulate coenzyme A ligase [Arabidopsis thaliana], encoded by 4CL1 (AT1G51680), 4CL3 (AT1G65060); evidence: PMID 10417722. Note: 4-coumarate coenzyme A ligase is encoded by a gene family of three members, 4CL1, 4CL2 and 4CL3. The 4CL1, 4CL2 and 4CL3 proteins were expressed in E. coli where they were shown to have different substrate specificities. 4CL1 has higher substrate specificity for 4-coumarate and caffeate than ferulate. 4CL2 has higher specificity for caffeate than coumarate, and ferulate is not a substrate of 4CL2. 4CL3 has higher specificity for 4-coumarate than caffeate and ferulate. All three proteins are also able to convert cinnamate, albeit with low efficiency, and none would convert sinapate.
6. trans-caffeate + coenzyme A + ATP => (E)-caffeoyl-CoA + AMP + pyrophosphate (EC 6.2.1.12; RXN-1126)
   enzyme: caffeate-CoA ligase [Solanum lycopersicum], gene not recorded. Note: An enzyme fraction was purified from Solanum lycopersicum tissues on DEAE celllose column as a single peak. This enzyme shows high activity towards p-coumaric and caffeic acids, and no activity with cinnamic acids, it is very similar to p-coumaric CoA ligase from potato tubers. This enzyme catalyzes the formation of CoA thioesters of hydrocinnamic acids, it is one of the key enzymes in the biosynthetic routes of the chlorogenates in tomato.
   enzyme: trans-caffeate--CoA ligase [Petroselinum crispum], encoded by 4CL2; evidence: PMID 921295, 3169018, 23644174. Note: There are two 4-coumarate:CoA ligase (4CL) isoenzymes in parsley (Petroselinum crispum, enoded by the 4CL1 and 4CL2 genes. The enzymes are specific for cinnamate and its ring-substituted derivatives. Similar activity has been observed with 4-coumarate and ferulate. The enzymes activity increases greatly upon irradiation of the cells. Near full-length cDNAs corresponding to the two genes have been sequenced and their primary structures were deduced. In order to purify the enzymes, RNA isolated from elicitor-treated cells was translated in vitro, and the products were immunoprecipitated with 4CL-specific antiserum and separated by two-dimensional polyacrylamide-gel electrophoresis. The two isoenzymes, which are nearly identical in their primary structures, are indistinguishable with regard to substrate specificity. The 4CL2 gene has been cloned and expressed in Escherichia coli for multiple projects aimed at the recombinant production of flavonoids [PMID 17468269, 23644174].
   enzyme: caffeate coenzyme A ligase [Arabidopsis thaliana], encoded by 4CL1 (AT1G51680), 4CL2 (AT3G21240); evidence: PMID 10417722. Note: 4-coumarate coenzyme A ligase is encoded by a gene family of three members, 4CL1, 4CL2 and 4CL3. The 4CL1, 4CL2 and 4CL3 proteins were expressed in E. coli where they were shown to have different substrate specificities. 4CL1 has higher substrate specificity for 4-coumarate and caffeate than ferulate. 4CL2 has higher specificity for caffeate than coumarate, and ferulate is not a substrate of 4CL2. 4CL3 has higher specificity for 4-coumarate than caffeate and ferulate. All three proteins are also able to convert cinnamate, albeit with low efficiency, and none would convert sinapate.
   enzyme: trans-caffeate:CoA ligase [Petunia x hybrida], encoded by CNL; located in peroxisome; evidence: PMID 22649270, 22771854. Note: CNL (CiNnamate:CoA Ligase),also known as AAE (Acyl Activating Enzyme), is believed to perform the first committed step in a benzenoid biosynthetic route in Petunia x hybrida [PMID 22771854, 22649270]. Recombinant His-tagged CNL affinity-purified from E.coli showed activity with 4-coumarate, trans-caffeate, and trans-cinnamate in vitro. But, it had the highest affinity for and highest catalytic activity with trans-cinnamate suggesting that this is the preferred endogenous substrate for this enzyme. CNL/AAE did not show any activity with ferulic acid, benzoic acid, or short, medium, or long-chain fatty acids. Its cinnamate:CoA ligase activity was further supported through experiments performed using a chemically refolded recombinant preparation of CNL derived from a cDNA that gives rise to a shorter protein. Several additional types of evidence support the identity of CNL/AAE as a trans-cinnamate:CoA ligase. First, changes in AAE transcripts levels seem to match those observed for other enzymes participating in the floral volatile benzenoid/phenylpropanoid biosynthetic pathway and CNL/AAE transcripts are similarly expressed at a notably higher level in petal limb tissue. Second, RNAi-based analyses reveal that knocking down CNL/AAE transcript levels compromise the ability of the plants to produce benzenoid compounds downstream of benzoyl-CoA such as phenylethylbenzoate and benzylbenzoate. Finally, CNL/AAE localizes to the peroxisome consistent with the localization of another enzyme in this pathway [PMID 22649270, 22771854, 19659733].
   follows step 3
7. S-adenosyl-L-methionine + (E)-caffeoyl-CoA => H+ + feruloyl-CoA + S-adenosyl-L-homocysteine (EC 2.1.1.104; CAFFEOYL-COA-O-METHYLTRANSFERASE-RXN)
   enzyme: caffeoyl-CoA 3-O-methyltransferase [Mesembryanthemum crystallinum], encoded by G-27147; activated by Zn2+, Ca2+, Co2+, Mg2+; inhibited by Cu2+; evidence: PMID 12941960, 18342334. Note: The cDNA encoding for a cation (Mg2+) dependent phenylpropanoid and flavonoid O-methyltransferase (PFOMT) was identified by screening a cDNA library generated from irradiated leaves of Mesembryanthemum crystallinum using the caffeoyl-CoA OMT (CCoAOMT) from Stellaria longipes as probe. The gene was recombinant expressed in E. coli, partially purified and catalytic properties of the enzyme determined. Both partially purified native PFOMT and partially purified heterologous PFOMT were functional characterized and confirmed the promiscuous nature of the enzyme(s) with regard to substrate specificity which distinguishes PFOMT from the other members of the more substrate specific class I OMT's. It could be demonstrated that the recombinant PFOMT catalyzed single as well as dual O-methylation(s) with alternating regio-specificity in dependence on the substrates. However, PFOMT catalyzed O-methylation was restricted to the meta-position of aromatic vicinal dihydroxy groups. PFOMT catalyzed the single O-methylation of the flavonoid quercetin to yield isorhamnetin as well as the phenylpropanoids trans-caffeate, 1-O-caffeoyl-β-D-glucose and caffeoyl-CoA to form ferulate, 1-O-feruloyl-β-D-glucose and feruloyl-CoA, respectively. Especially the O-methylation of 1-O-caffeoyl-β-D-glucose is very unique and had not yet been reported. Furthermore, PFOMT catalyzed dual sequential O-methylations of the flavonoids quercetagetin, myricetin and gossypetin generating quercetagetin 3',6-dimethyl ether, syringetin and gossypetin 3',8-dimethyl ether via corresponding monomethylated intermediates which is also a unique feature of the PFOMT compared to other class I OMT's. The PFOMT has been suggested to form a subclade within the class I OMT's based on its broad substrate acceptance and phylogenetic analysis. Using site-directed mutagenesis, in silico docking experiments and crystalized PFOMT the reason behind the broad substrate range catalyzed by the dimeric PFOMT was found to lay in the structure of the N-terminus and a variable loop near the C-terminus. Only small changes in these two regions transformed the broad substrate specificity of the PFOMT into the narrow substrate specificity of a CCoAOMT.
   enzyme: caffeoyl-CoA O-methyltransferase [Oryza sativa], encoded by ROMT-15; evidence: PMID 16412485, 17943312. Note: The ROMT-15 gene was one of 19 genes an O-methyltransferase (OMT) domain found in the rice genome. It was one of only two class I OMTs, which resemble EC 2.1.1.104, caffeoyl-CoA O-methyltransferase. Real-time PCR showed that the gene was expressed in stem and roots more than in other tissues. The gene was later cloned with as a glutathione S-transferase (GST) tag and expressed in Escherichia coli, and the recombinant protein was purified. Assays with potential substrates showed that the enzyme was active with both trans-caffeoyl-CoA and flavonoids. had the highest activity with 7,8-dihydroxyflavone, followed by myricetin, trans-caffeoyl-CoA, luteolin, tricetin, and 5-hydroxyferulate. The enzyme could not utilize the flavanones (2S)-naringenin, (+)-taxifolin and (2S)-eriodictyol, the flavone apigenin, and the flavonol kaempferol, suggesting that 2,3-double bond and hydroxyl groups at positions 3' and 4' are both required for catalytic activity. When acting on most flavonoids, the enzyme catalyzed a 3'-hydroxylation. However, after acting on tricetin and on myricetin, forming selgin and laricitrin, respectively, the enzyme catalyzed the 5'-hydroxylation of the prduct, forming tricin and syringetin, respectively. This activity is known as EC 2.1.1.175, tricin synthase. Unlike the wheat enzyme EC 2.1.1.169, tricetin 3′,4′,5′-O-trimethyltransferase, the enzyme did not catalyze a third hydroxylation reaction on tricin. The activity of the enzyme is metal-dependent, and Mg2+ is the best cation for catalytic activity, followed by Co2+ and Mn2+.
   enzyme: caffeoyl-CoA O-methyltransferase [Arabidopsis thaliana], encoded by CCoAOMT1 (AT4G34050). Note: Arabidopsis plants accumulate scopoletin, predominantly in roots. The caffeoyl-CoA O-methyltransferase, CCoAOMT1 (At4G34050), is involved in producing the precursor feruloyl-CoA. The amount of scopoletin in CCoAOMT1 mutant plant roots was only 30% of the level in wild-type roots. In an in vitro assay of the recombinant CCoAOMT1, caffeoyl-CoA was shown a good substrate. In contrast, the enzyme activity with caffeic acid was only 5% of the activity with caffeoyl-CoA.
   enzyme: Caffeoyl-CoA O-methyltransferase [Medicago sativa], encoded by CAMT_MEDSA; evidence: PMID 11158530. Note: Transgenic alfalfa plants harboring caffeoyl coenzyme A O-methyltransferase (CCoAOMT) cDNA sequences under control of the bean phenylalanine ammonia-lyase PAL2 promoter were generated and characterized. Strong downregulation of CCoAOMT led to reduced lignin levels, a reduction in G units without reduction in S units, and increases in beta-5 linked dimers of G units. Accumulation of soluble caffeic acid beta-d-glucoside were also determined in CCoAOMT downregulated plants. The results suggest that CCoAOMT does not significantly contribute to the 3-O-methylation step in S lignin biosynthesis in alfalfa.
   enzyme: caffeoyl-CoA 3-O methyltransferase [Coffea canephora], encoded by CCoAOMT1. Note: A cDNA clone was isolated from tissues of C. caenophora. The cDNA was recombinantly expresed in E.coli and the protein was purified by GST tag chromatography. The recombinant protein was shown to be a Caffeoyl-CoA 3-O methyltransferase. The transcript levels peak at the green and yellow stages and falling at the red stage and is expressed in all the tissues examined.
   enzyme: caffeoyl-CoA-O-methyltransferase [Capsicum chinense], encoded by CCoAOMT. Note: A cDNA clone was isolated from habanero Capsicum chinense placenta. Transcript accumulation of CCoAOMT was seen in the placental tissue at three different fruit maturity stages. The molecular weight of the protein was determined at 39.6 kDa and it was shown to catalyze the conversion of (E)-caffeoyl-CoA to feruloyl-CoA.
   enzyme: caffeoyl-CoA O-methyltransferase [Arabidopsis thaliana], encoded by AT1G67990; evidence: PMID 19077165. Note: At1G67990 was expressed in E. coli, purified and analyzed for enzyme activity. The recombinant enzyme was found to catalyze the methylation of caffeoyl-CoA, trihydroxyferuloyl spermidine and tricaffeoyl spermidine. Mono- and di-methylated intermediates were identified, in addition to the tri-methylated products. It is noteworthy that although in vitro enzyme assays detected At1G67990 activity with tricaffeoyl spermidine, there may be other unknown methyltransferases involved in the O-methylation of tricaffeoyl spermidine in vivo. This was indicated in At1G67990 RNAi silenced mutants, where trihydroxyferuloyl spermidine was increasingly accumulated, but no accumulation of tricaffeoyl spermidine was found.
   enzyme: caffeoyl-CoA O-methyltransferase [Arabidopsis thaliana], encoded by AT4G26220; evidence: PMID 23416302, 23644174. Note: The CCoAOMT7 (AT4G26220) gene of Arabidopsis thaliana col belongs to a group of Mg2+-dependent low molecular weight (23–27 kDa) methyltransferases with a preference for caffeoyl coenzyme A esters known as CCoAOMTs. The gene was cloned and functionally expressed in Escherichia coli, and the recombinant protein was purified to homogeneity. The purified protein was able to methylate trans-caffeoyl-CoA as expected, but was much more active with luteolin (3-fold) and quercetin (2-fold). The enzyme was also active with the flavanone (2S)-eriodictyol (at half the activity with trans-caffeoyl-CoA). Rather unusally, the enzyme could methylate this substrate at either the 3' or 4' positions,forming homoeriodictyol and (2S)-hesperetin, respectively. The was used as part of an engineered pathway for the production of scopoletin. The recombinant E. coli strain was able to produce 6.6 mg/L scopoletin in 60 h when 1 mM trans-caffeate was fed, indicating that the enzyme is functional in vivo and can utilize the Escherichia coli endogenous S-adenosyl-L-methionine as the methyl donor.
   enzyme: Caffeoyl coenzyme A O-methyltransferase [Linum usitatissimum], encoded by Lus10019841.g. Note: Caffeoyl coenzyme A O-methyltransferase (CCoAOMT, EC 2.1.1.104) down-regulated-flax (Linum usitatissimum) plants were generated using an antisense strategy and functionally characterized. Chemical analyses (acetyl bromide and thioacidolysis) revealed that the lignin quantity was reduced and that the Syringyl/Guaïacyl (S/G) lignin monomer ratio was modified in the non-condensed lignin fraction of two independent down-regulated lines. In addition UV microspectroscopy also indicated that CCoAOMT down-regulation induced changes in xylem cell-wall structure and the lignin fractions. Recombinant flax CCoAOMT protein was produced and its affinity for different potential substrates evaluated. Results indicated that the preferred substrate was caffeoyl coenzyme A, followed by 5-hydroxyconiferaldehyde suggesting that flax CCoAOMT possesses a small, but probably significant 5' methylating activity, in addition to a more usual 3' methylating activity [PMID 19004632].

Identifier: PWY-1121
Pathway class: Plant Cell Structures; Metabolic Clusters
Linked pathways: L-phenylalanine -> L-phenylalanine biosynthesis II; oleate -> oleate biosynthesis I (plants)
Expected taxonomic range: Tracheophyta
References: PMID 11087505, 19525321

Summary:
Suberin is a polymeric plant cell wall constituent mainly found in the epidermal tissues of underground plant parts. Suberin consists of two domains, a polyaromatic and a polyaliphatic domain. The polyaromatics are predominately located within the primary cell wall, and the polyaliphatics are located between the primary cell wall and the plasmalemma. The two domains are supposed to be cross-linked. The exact qualitative and quantitative composition of suberin monomers varies in different species. The major monomers found in the potato tuber polyaliphatics are ω-hydroxyacids (mainly 18-hydroxyoleate) and α,ω-diacids (mainly octadecenedioate). The monomers of the polyaromatics are hydroxycinnamic acids and derivatives. N-feruloyltyramine is a major aromatic monomer found in suberized potato tubers. In addition to the aromatics and aliphatics components, glycerol has been reported a major suberin component in potato. The role of glycerol is proposed to interlink aliphatic monomers, and possibly also to link polyaliphatics to polyaromatics, during suberin polymer assembly. The polymerization step of aromatic monomers has been shown to involve a peroxidase reaction. Note that the biosynthesis of suberin aliphatic monomers shares the same upstream reactions with cutin biosynthesis, and the biosynthesis of aromatics shares the same upstream reactions with lignin biosynthesis. Although both suberin and cutin contain aliphatic monomers, suberin differs from cutin by the chain length of aliphatic monomers, which can range from C16 to C32. The pathway depicted here represents the biosynthesis of the major suberin monomers, namely 18-hydroxyoleate, octadecenedioate, and N-feruloyltyramine, characterized in potato, as well as very long chain aliphatic monomers found in many plants.
